Pathway figure: Diagram showing key components of the IL‐6 signal transduction pathway that could account for lipogenic gene expression in hepatocytes
Paper: Single administration of recombinant IL‐6 restores the gene expression of lipogenic enzymes in liver of fasting IL‐6‐deficient mice. AL Gavito, et al. Br J Pharmacol. 2016 Mar;173(6):1070-1084. PMC5341237, F1
Text mining of the figure suggests these Homo sapiens genes: SOCS3, STAT3, FAS

Caption: Diagram showing key components of the IL‐6 signal transduction pathway that could account for lipogenic gene expression in hepatocytes. Signalling is initiated when IL‐6 binds to its receptor IL‐6R/gp130 activating (phosphorylating) JAKs which in turn phosphorylates Stat3. Activated Stat3 dissociates from receptor, dimerizes and translocates to the nucleus where it induces transcription of target genes as well as its own Stat3 and Socs3, whose protein is rapidly induced upon IL‐6 stimulation, thereby inhibiting IL‐6‐mediated signalling in a classic feedback loop. IL‐6 also stimulates the Acc, Fasn and Scd1 gene expression in hepatocytes. To investigate the involvement of Stat3 activation in the control of the expression of the lipogenic enzymes, we knockeddown STAT3 by use of siRNA. This should prevent the expression of Stat3 protein, and thereby interrupt the IL‐6‐mediated gene expression of lipogenic enzymes.
